Lncenc1 (MGI:MGI:3780541)
Organism: Mus musculus
Type: Gene Ontology causal activity model

Annotated activities:
- Lncenc1 acts causally upstream of or within regulation of gene expression [PMID 26034286]